Fibrotic Response of Human Trabecular Meshwork Cells to Transforming Growth Factor-Beta 3 and Autotaxin in Aqueous Humor
Fibrotic Response of Human Trabecular Meshwork Cells to Transforming Growth Factor-Beta 3 and Autotaxin in Aqueous Humor. Mengxuan Liu, et al. Biomolecules. 2022 Sep;12(9):1231. PMC9496180, F8

Potential mechanisms of TGF-β3-mediated ATX expression and fibrotic changes in HTM cells. ATX expression and fibrotic changes appeared to be partially mediated by the canonical pathway, as well as the noncanonical pathway.

Automatic matches of the figure's words to Homo sapiens gene names (unchecked): STAT3, LPA, RHO, COL1A1, SMAD3
